# Protein NDRG1 (gene NDRG1, UniProt Q92597, HMDBP01733, locus 8q24.3); also called DRG-1, Differentiation-related gene 1 protein, N-myc downstream-regulated gene 1 protein, Nickel-specific induction protein Cap43, RTP, Reducing agents and tunicamycin-responsive protein, Rit42

Organism: Homo sapiens
Location: Cell membrane; Nucleus; Cytoplasm
General function: Involved in protein binding
Specific function: May have a growth inhibitory role
Domains: Ndr (PF03096)

## Associated metabolites
Calcium

## References
PMID 14702039, PMID 15489334, PMID 18669648, PMID 19690332, PMID 19369195, PMID 15302935, PMID 17081983, PMID 19413330, PMID 16964243, PMID 17487921, PMID 16421571, PMID 8939898, PMID 9251681, PMID 9605764, PMID 10395947, PMID 9766676, PMID 10831399